The Putative Mg2+ Transporter-C (MgtC) Family (TC 9.B.20)
=========================================================

Transporter Classification Database family. Class 9: Incompletely Characterized Transport Systems; subclass 9.B: Putative transport proteins.

The MgtC protein of Salmonella typhimurium is encoded by a gene found upstream of the mgtB gene and probably within the same operon (mgtCBR) with it. The MgtB protein is known to be a Mg2+-transporting P-type ATPase (TC #3.A.3). It was suggested on the basis of gene proximity without direct experimental evidence that MgtC is an auxiliary protein for MgtB function. However, in Mycobacterium tuberculosis, a close MgtC homologue is found in a region of the genome that does not encode a comparable MgtB homologue. Moreover, loss of MgtC, due to an mgtC knock-out mutation, prevents growth of the bacteria at low Mg2+ concentrations (10-50 µM) under low pH conditions (pH 6.2 - 6.8). Growth was restored at higher concentrations of Mg2+ (100 µM) (Alix and Blanc-Potard, 2007). The results are consistent with a Mg2+ uniport or a Mg2+:H+ antiport mechanism, but a transport function for MgtC has not been established. MgtC (but not MgtB) is essential for virulence. Synthesis is regulated by MgtR and an antisense RNA termed AmgR (Lee and Groisman, 2010). Roles of MgtC homologues in intramacrophage bacterial survival have been discussed (Alix and Blanc-Potard 2007).

The MgtC proteins of S. typhimurium and M. tuberculosis and the SapB protein of Bacillus subtilis exhibit 4-6 putative TMSs. Homologues are found in several bacteria including cyanobacteria, but not in archaea or eukaryotes. Most of these proteins are of a similar size, but a few are reported to be substantially smaller than the three proteins cited above. For example, SrpB of Synechococcus PCC7942, a cyanobacterial plasmid-encoded protein, which is transcriptionally induced by sulfur deprivation and controlled by the CysR protein, is 182 residues long. Some archaeal and bacterial homologues are large (400-600aas) and have 14 TMS in a 5+5+7 arrangement (see family proteins 9.B.20.3.1-3).

Günzel et al. (2006) have provided some characteristics of MgtC from Salmonella enterica. This protein is required for virulence in mice. They could not obtain evidence for a transport function, but noted that in eukaryotic cells, it activates the Na+, K+-ATPase. Moreover, Alix and Blanc-Potard (2007) summarized evidence that MgtC is required for the intramacrophage survival of several pathogens. They believe that this function may be unrelated to the ability of MgtC to promote survival at low Mg2+.

MgtC is required for intramacrophage replication of intracellular pathogens and growth in low Mg2+ medium. A link between these two phenotypes has been proposed due to putative Mg2+ deprivation inside the phagosome. MgtC is part of a family of proteins that share a conserved N-terminal transmembrane domain and a variable C-terminal domain. The Salmonella MgtC C-terminal domain is cytoplasmic, adopts a fold also found in metal transporters and RNA interacting domain, and does not bind Mg2+. MgtC homologues from diverse gamma-proteobacteria have been expressed in a Salmonella ΔmgtC strain. The Y. pestis MgtC fully replaced the Salmonella MgtC whereas P. luminescens or P. aeruginosa MgtC complemented only in low Mg2+ medium, thus dissociating the two MgtC-related phenotypes.

MgtC is a dimer, bearing an ACT-like domain (Yang et al. 2012). A mutant lacking the mgtC gene exhibited increased cellulose levels due to increased expression of the cellulose synthase gene bcsA and of cyclic diguanylate, the allosteric activator of the BcsA protein (Pontes et al. 2015).